Reactions and enzymes of one metabolic pathway
- hydroxylamine oxidase (EC 1.7.2.9): hydroxylamine + oxidized c-type cytochrome = nitric oxide + reduced c-type cytochrome + H+
   note: natural substrates, generic, protein
   ids: MetaCyc RXN-13570
- nitric oxide reductase (cytochrome c) (EC 1.7.2.5): reduced c-type cytochrome + nitric oxide + H+ = nitrous oxide + oxidized c-type cytochrome + H2O
   note: natural substrates, generic, protein
   ids: MetaCyc NITRIC-OXIDE-REDUCTASE-RXN
- nitrite reductase (NO-forming) (EC 1.7.2.1): nitric oxide + H2O + oxidized c-type cytochrome = nitrite + reduced c-type cytochrome + H+
   note: natural substrates, generic, protein
   ids: MetaCyc NITRITE-REDUCTASE-CYTOCHROME-RXN
- nitrous-oxide reductase (EC 1.7.2.4): reduced c-type cytochrome + nitrous oxide + H+ = oxidized c-type cytochrome + H2O + N2
   note: natural substrates, generic, protein
   ids: MetaCyc RXN-12130
Gene names in square brackets are Swiss-Prot proteins with that EC number.

Pathway: nitrifier denitrification (MetaCyc pathway; reactions matched in BKMS-react)